PPARG: innate immunity interactions
Curated in InnateDB. Organism: Homo sapiens.

- CTNNB1 interacts with PPARG (physical association). anti bait coimmunoprecipitation, macrophage, peripheral blood mononuclear cell, PMID 25721714
- Complex of 3 interactors (transcriptional regulation). chromatin immunoprecipitation assays, epithelial cell, prostate adenocarcinoma cell, PMID 17015477
- Complex of 3 interactors (transcriptional regulation). electrophoretic mobility shift assay, PMID 17015477
- HDAC3 physically interacts with PPARG (physical interaction). coimmunoprecipitation, epithelial cell, prostate adenocarcinoma cell, PMID 17015477; pull down, PMID 12943985; pull down, PMID 12479814
- KLF5 interacts with PPARG (physical association). chromatin immunoprecipitation assay, hepatocyte, hepatoma cell line, PMID 25686501
- KLF6 interacts with PPARG (physical association). chromatin immunoprecipitation assay, hepatocyte, hepatoma cell line, PMID 25686501
- KLF9 interacts with PPARG (physical association). chromatin immunoprecipitation assay, hepatocyte, hepatoma cell line, PMID 25686501
- MIR130A interacts with PPARG (transcriptional regulation; MIR130A rna). enzymatic study, hepatocyte, hepatoma cell line, PMID 25595716
- PPARG interacts with CCL11 (physical association; CCL11 dna). chromatin immunoprecipitation assay, smooth muscle cell, aorta smooth muscle cell line, PMID 15531761
- PPARG interacts with CD36 (physical association). chromatin immunoprecipitation assay, macrophage, peripheral blood mononuclear cell, PMID 25721714
- PPARG interacts with CEBPD (physical association; PPARG dna). chromatin immunoprecipitation assay, epithelial cell, epidermis, PMID 20971808; chromatin immunoprecipitation assay, hepatocyte, hepatoma cell line, PMID 18619497
- PPARG interacts with E2F1 (physical association; PPARG dna). chromatin immunoprecipitation assay, epithelial cell, epidermis, PMID 20971808
- PPARG interacts with HDAC1 (physical association; PPARG dna). chromatin immunoprecipitation assay, epithelial cell, colorectal cancer cell line, PMID 21151932; chromatin immunoprecipitation assay, hepatocyte, hepatoma cell line, PMID 18619497
- PPARG interacts with HDAC3 (physical association; PPARG dna). chromatin immunoprecipitation assay, hepatocyte, hepatoma cell line, PMID 18619497
- PPARG interacts with MECP2 (physical association; PPARG dna). chromatin immunoprecipitation assay, epithelial cell, colorectal cancer cell line, PMID 21151932
- PPARG interacts with NOS2 (physical association; NOS2 dna). chromatin immunoprecipitation assay, epithelial cell, colorectal cancer cell line, PMID 19732722
- PPARG interacts with NR3C1 (physical association). anti bait coimmunoprecipitation, smooth muscle cell, aorta smooth muscle cell line, PMID 15531761; affinity chromatography technology, PMID 15531761
- PPARG interacts with PFKFB4 (physical association; PFKFB4 dna). chromatin immunoprecipitation assay, hepatocyte, hepatoma cell line, PMID 27769068
- PPARG interacts with PLAGL1 (physical association; PPARG dna). chromatin immunoprecipitation assay, epithelial cell, colorectal adenocarcinoma cell line, PMID 21151932
- PPARG interacts with RB1 (physical association; PPARG dna). chromatin immunoprecipitation assay, epithelial cell, epidermis, PMID 20971808
- PPARG interacts with SMARCA4 (physical association). anti bait coimmunoprecipitation, epithelial cell, cervical cancer cell line, PMID 14701856; affinity chromatography technology, PMID 14701856
- PPARG interacts with SMARCD3 (physical association). two hybrid, PMID 14701856
- PPARG interacts with SUMO1 (physical association; PPARG dna). chromatin immunoprecipitation assay, hepatocyte, hepatoma cell line, PMID 18619497
- RXRB interacts with PPARG (physical association). two hybrid, PMID 15604093; pull down, PMID 20211142
- SMARCD3 physically interacts with PPARG (physical interaction). pull down, PMID 14701856; two hybrid, PMID 14701856
- TCF4 interacts with PPARG (physical association). anti bait coimmunoprecipitation, macrophage, peripheral blood mononuclear cell, PMID 25721714